PKLR deficiency
KEGG variant 5313v1, Homo sapiens
Type: Loss of function
Gene: PKLR  pyruvate kinase L/R

Variations
- mutations; OmimVar: 609712

Networks
- Citrate cycle and pyruvate metabolism (nt06031)

Diseases
- Pyruvate kinase deficiency (H01096)

References
- Beutler E et al. G-->T transition at cDNA nt 110 (K37Q) in the PKLR (pyruvate kinase) gene is the molecular basis of a case of hereditary increase of red blood cell ATP. PMID:9090535
